AMP biosynthesis via salvage pathway in Burkholderia cenocepacia (strain ATCC BAA-245 / DSM 16553 / LMG 16656 / NCTC 13227 / J2315 / CF5610) (Burkholderia cepacia (strain J2315))

Class: Purine metabolism

Sub-pathway: AMP from ADP
Step 1 of 1: Adenylate kinase, gene adk (BceJ2315_27000), UniProt B4E9G1, EC 2.7.4.3
  AMP + ATP = 2 ADP [RHEA:12973]
  Location: Cytoplasm
  Function: Catalyzes the reversible transfer of the terminal phosphate group between ATP and AMP. Plays an important role in cellular energy homeostasis and in adenine nucleotide metabolism.
  Evidence for the pathway: by sequence model
